Regulon: T-box(Cys) regulon
Species: Bacillus subtilis subsp. subtilis str. 168
Database: RegPrecise 3
Biological process: Amino acid metabolism
Effector: Cys-tRNA
Regulator family: RF00230
Regulog: T-box(Cys) - Bacillales
Regulator type: RNA regulatory element
Size: 2 genes in 1 operons
Method: comparative genomics reconstruction; positions are relative to the first gene's start codon

Regulated operons:
Operon cysE-cysS
  Element: AATGATTGTTGACAG... at -298 (score 102.6)
  cysE (BSU00930): Serine acetyltransferase (EC 2.3.1.30)
  cysS (BSU00940): Cysteinyl-tRNA synthetase (EC 6.1.1.16)
